Organism: Pseudomonas aeruginosa PAO1
Source: Abasy Atlas

Repressed targets (2):
- fleQ (PA1097), transcriptional regulator FleQ: strong evidence
- phoA2 (PA0688), ABC transporter: strong evidence

Regulon: fleN regulon
Regulator gene: PA1454, flagellar synthesis regulator FleN
